Organism: Homo sapiens
Category: Metabolite Pathway / Drug Action

Description
Ximelagatran is an anticoagulant drug used to prevent and treat blood clots, and was the first drug in the anticoagulant drug class to be able to be ingested orally. It was discontinued from distribution by its parent company AstraZeneca in 2006 as it was found to raise liver enzyme levels in patients and cause liver damage as a result. Ximelagatran inhibits prothrombin. Then zooming in even further to the endoplasmic reticulum within the liver, vitamin K1 2,3-epoxide uses vitamin K epoxide reductase complex subunit 1 to become reduced vitamin K (phylloquinone), and then back to vitamin K1 2,3-epoxide continually through vitamin K-dependent gamma-carboxylase. This enzyme also catalyzes precursors of prothrombin and coagulation factors VII, IX and X to prothrombin, and coagulation factors VII, IX and X. From there, these precursors and factors leave the liver cell and enter into the blood capillary bed. Once there, prothrombin is inhibited by ximelagatran, and is catalyzed into the protein complex prothrombinase complex which is made up of coagulation factor Xa/coagulation factor Va (platelet factor 3). These factors are joined by coagulation factor V and ximelagatran inhibits prothrombin. Through the two factors coagulation factor Xa and coagulation factor Va, thrombin is produced and inhibited by ximelagatran, which then uses fibrinogen alphabet, and gamma chains to create fibrin (loose). This is then turned into coagulation factor XIIIa, which is activated through coagulation factor XIII A and B chains. From here, fibrin (mesh) is produced which interacts with endothelial cells to cause coagulation. Plasmin is then created from fibrin (mesh), then joined by tissue-type plasminogen activator through plasminogen and creates fibrin degradation products. These are enzymes that stay in your blood after your body has dissolved a blood clot. Coming back to the factors transported from the liver, coagulation factor X is catalyzed into a group of enzymes called the tenase complex: coagulation factor IX and coagulation factor VIIIa (platelet factor 3). This protein complex is also contributed to by coagulation factor VIII, which through prothrombin is catalyzed into coagulation factor VIIIa. Prothrombin is inhibited by ximelagatran here as well. From there, this protein complex is catalyzed into prothrombinase complex, the group of proteins mentioned above, contributing to the above process ending in fibrin degradation products. Another enzyme transported from the liver is coagulation factor IX which becomes coagulation factor IXa, part of the tense complex, through coagulation factor XIa. Coagulation factor XIa is produced through coagulation factor XIIa which converts coagulation XI to become coagulation factor XIa. Coagulation factor XIIa is introduced through chain of activation starting in the endothelial cell with collagen alpha-1 (I) chain, which paired with coagulation factor XII activates coagulation factor XIIa. It is also activated through plasma prekallikrein and coagulation factor XIIa which activate plasma kallikrein, which then pairs with coagulation factor XII simultaneously with the previous collagen chain pairing to activate coagulation XIIa. Lastly, the previously transported coagulation factor VII and tissue factor coming from a vascular injury work together to activate tissue factor: coagulation factor VIIa. This enzyme helps coagulation factor X catalyze into coagulation factor Xa, to contribute to the prothrombinase complex and complete the pathway.

Reactions and transport
1. Coagulation factor V (F5) => Coagulation factor V (F5) (the change is not specified); catalysed by Prothrombin (F2); EC 3.4.21.5; in Extracellular Space
2. Coagulation factor VIII (F8) => Coagulation factor VIII (F8) (the change is not specified); catalysed by Prothrombin (F2); EC 3.4.21.5; in Extracellular Space
3. Coagulation factor X (F10) => Coagulation factor X (F10) (the change is not specified); catalysed by Tenase complex (F8, F9), Tissue factor:Coagulation factor VIIa (F7, F3); EC 3.4.21.22; in Extracellular Space
4. Prothrombin (F2) => Prothrombin (F2) (the change is not specified); in Extracellular Space
5. Coagulation factor XI (F11) => Coagulation factor XI (F11) (the change is not specified); catalysed by Coagulation factor XII (F12); EC 3.4.21.38
6. Coagulation factor IX (F9) => Coagulation factor IX (F9) (the change is not specified); catalysed by Coagulation factor XI (F11); EC 3.4.21.27; in Extracellular Space
7. Plasminogen (PLG) => Plasminogen (PLG) (the change is not specified); catalysed by Tissue-type plasminogen activator (PLAT); EC 3.4.21.68; in Extracellular Space
8. Fibrinogen (FGA, FGB, FGG) => Fibrin (loose) (FGA, FGB, FGG); catalysed by Prothrombin (F2); EC 3.4.21.5; in Extracellular Space
9. Fibrin (loose) (FGA, FGB, FGG) => Fibrin (mesh) (FGA, FGB, FGG); catalysed by Coagulation factor XIIIa (F13B, F13A1); EC 2.3.2.13; in Extracellular Space
10. Fibrin (mesh) (FGA, FGB, FGG) => Fibrin degradation products (FGA, FGB, FGG); catalysed by Plasminogen (PLG); EC 3.4.21.7; in Extracellular Space
11. Precursors of Prothrombin and coagulation factors VII, IX, ad X (F2) => Prothrombin and coagulation factors VII, IX and X (F2); catalysed by Vitamin K-dependent gamma-carboxylase (GGCX); EC 4.1.1.90; in Extracellular Space
12. Transport: Prothrombin and coagulation factors VII, IX and X (F2) => Prothrombin and coagulation factors VII, IX and X (F2)
13. Vitamin K1 2,3-epoxide => Reduced Vitamin K (phylloquinone); catalysed by Vitamin K epoxide reductase complex subunit 1 (VKORC1); EC 1.1.4.1
14. Reduced Vitamin K (phylloquinone) => Vitamin K1 2,3-epoxide; catalysed by Vitamin K-dependent gamma-carboxylase (GGCX); EC 4.1.1.90

Regulation
Activation (+): Collagen alpha-1(I) chain (COL1A1) [Extracellular Space]; Coagulation factor XII (F12) [Extracellular Space]; XII activated to XIIa by Collagen
Activation (+): Coagulation factor XII (F12) [Extracellular Space]; XII activated to XIIa by Plasma kallikrein; Plasma kallikrein (KLKB1) [Extracellular Space]
Activation (+): Coagulation factor XII (F12) [Extracellular Space]; Plasma prekallikrein activated to Plasma kallikrein by XIIa; Plasma kallikrein (KLKB1) [Extracellular Space]; Plasma kallikrein (KLKB1)
Inhibition (-): Ximelagatran inhibition of Thrombin; Ximelagatran [Extracellular Space]; Prothrombin (F2) [Extracellular Space]
Activation (+): Coagulation factor XIII B chain (F13B); Coagulation factor XIIIa (F13B, F13A1); Coagulation factor XIII A chain (F13A1); Coagulation factor XIII A and B activate to Coagulation factor XIIIa
Activation (+): Tissue factor:Coagulation factor VIIa (F7, F3); Coagulation factor VII (F7); Tissue factor (F3); Activate Coagulatin factor VII to VIIa by binding to Tissue Factor

Linked pathways
Ximelagatran inhibition of Thrombin; XII activated to XIIa by Collagen; XII activated to XIIa by Plasma kallikrein; Plasma prekallikrein activated to Plasma kallikrein by XIIa; Activate Coagulatin factor VII to VIIa by binding to Tissue Factor; Coagulation factor XIII A and B activate to Coagulation factor XIIIa

Proteins
Coagulation factor V (F5, P12259); Fibrinogen gamma chain (FGG, P02679); Coagulation factor VIII (F8, P00451); Coagulation factor IX (F9, P00740); Tissue factor (F3, P13726); Collagen alpha-1(I) chain (COL1A1, P02452); Plasminogen (PLG, P00747); Coagulation factor X (F10, P00742); Vitamin K epoxide reductase complex subunit 1 (VKORC1, Q9BQB6); Coagulation factor VII (F7, P08709); Coagulation factor XII (F12, P00748); Coagulation factor XIII A chain (F13A1, P00488); Precursors of Prothrombin and coagulation factors VII, IX, ad X (F2, P00734); Prothrombin and coagulation factors VII, IX and X (F2, P00734); Coagulation factor XI (F11, P03951); Prothrombin (F2, P00734); Plasma kallikrein (KLKB1, P03952); Tissue-type plasminogen activator (PLAT, P00750); Coagulation factor XIII B chain (F13B, P05160); Fibrinogen alpha chain (FGA, P02671); Fibrinogen beta chain (FGB, P02675); Vitamin K-dependent gamma-carboxylase (GGCX, P38435)

Metabolites
Reduced Vitamin K (phylloquinone); Vitamin K1 2,3-epoxide; Ximelagatran

References
PMID 18520712, PMID 12173205, PMID 2888762, PMID 15372022, PMID 3754331, PMID 9443882, PMID 2843432, PMID 2339700, PMID 3521732

Pathway: Ximelagatran Action Pathway (SMP0000279, PW000301)